Organism: Arthrobacter globiformis

Sub-pathway: L-tryptophan from chorismate
Step 1 of 5: Anthranilate synthase component 1, gene trpE, UniProt P96556, EC 4.1.3.27
  chorismate + L-glutamine = anthranilate + pyruvate + L-glutamate + H(+) [RHEA:21732]
  Cofactors: Mg(2+)
  Regulation: Feedback inhibited by tryptophan.

Pathway: L-tryptophan biosynthesis (amino-acid biosynthesis) in Arthrobacter globiformis.
